Drug: Estradiol and norethindrone
KEGG drug D09188
Also called: Menoaid (TN); Activella (TN); Combipatch (TN)

Properties:
Component: Estradiol, (Norethisterone acetate | Norethindrone)

Efficacy:
Replenisher (hormone)

Metabolism:
Enzyme: CYP3A4

Interactions:
Drug interaction

Class:
Metabolizing enzyme substrate
DG01633  CYP3A/CYP3A4 substrate
DG02913  CYP3A4 substrate

Classification:
Anatomical Therapeutic Chemical (ATC) classification > G GENITO URINARY SYSTEM AND SEX HORMONES > G03 SEX HORMONES AND MODULATORS OF THE GENITAL SYSTEM > G03F PROGESTOGENS AND ESTROGENS IN COMBINATION > G03FA Progestogens and estrogens, fixed combinations > G03FA01 Norethisterone and estrogen
Anatomical Therapeutic Chemical (ATC) classification > G GENITO URINARY SYSTEM AND SEX HORMONES > G03 SEX HORMONES AND MODULATORS OF THE GENITAL SYSTEM > G03F PROGESTOGENS AND ESTROGENS IN COMBINATION > G03FB Progestogens and estrogens, sequential preparations > G03FB05 Norethisterone and estrogen
USP drug classification > Hormonal Agents, Stimulant/Replacement/Modifying (Sex Hormones/Modifiers) > Hormonal Agents, Stimulant/Replacement/Modifying (Sex Hormones/Modifiers), Other > Estradiol/ Norethindrone Acetate
Therapeutic category of drugs in Japan > 2  Agents affecting individual organs > 24  Hormones > 248  Mixed hormone preparations > 2482  Estrogens and progestins
Drug groups > Metabolizing enzyme substrate > DG01633  CYP3A/CYP3A4 substrate > DG02913  CYP3A4 substrate
Drug metabolizing enzymes and transporters [br08309.html] > Drug metabolizing enzymes

Comment:
Estradiol is primarily metabolized by CYP3A4.
Therapeutic category: 2482
ATC code: G03FA01 G03FB05
Product: D09188<JP/US>

Cross-references:
PubChem: 96025868
